Pathway: selenocysteinyl-tRNA(Sec) biosynthesis
Organism: Mycobacterium tuberculosis (strain CDC 1551 / Oshkosh)

Class: Aminoacyl-tRNA biosynthesis

Sub-pathway: L-seryl-tRNA(Sec) from L-serine and tRNA(Sec)
Step 1 of 1: Serine--tRNA ligase, gene serS (MT3942), UniProt P9WFT6, EC 6.1.1.11
  tRNA(Ser) + L-serine + ATP = L-seryl-tRNA(Ser) + AMP + diphosphate + H(+) [RHEA:12292]
  tRNA(Sec) + L-serine + ATP = L-seryl-tRNA(Sec) + AMP + diphosphate + H(+) [RHEA:42580]
  Location: Cytoplasm
  Evidence for the pathway: by sequence model
